Reaction class: C1x-C1y:*-O1a:C1x+C1y-C1x+C1y; C1x-C1y:*-O1a:C1x+C2y-C1x+C2y
KEGG reaction class RC02571 (atom-type changes at the reaction centre, the different atoms and the matched atoms)

Substrate-product pairs
- Capsidiol / 5-Epiaristolochene

Reactions
- 5-Epiaristolochene + 2 [Reduced NADPH---hemoprotein reductase] + 2 Oxygen <=> Capsidiol + 2 [Oxidized NADPH---hemoprotein reductase] + 2 H2O (R09573)

Pathways
- Sesquiterpenoid and triterpenoid biosynthesis (rn00909)

Orthologs
- 5-epiaristolochene 1,3-dihydroxylase [EC:1.14.14.149] (K15805)
